MNXR174791: monosaccharide-transporting ATPase

Reaction: H(+) [side 1] + ADP [side 1] + N-acetyl-beta-D-mannosamine [side 1] + phosphate [side 1] = ATP [side 1] + N-acetyl-beta-D-mannosamine [side 2] + H2O [side 1]
Mass and charge balanced. Transport between compartments.
Compounds:
- H(+) (MNXM1; mnx:PROTON), H, charge 1, SMILES [H+]
- ADP (MNXM40333; chebi:456216), C10H12N5O10P2, charge -3, SMILES NC1=NC=NC2=C1N=CN2[C@@H]1O[C@H](COP(=O)([O-])OP(=O)([O-])[O-])[C@@H](O)[C@H]1O
- N-acetyl-beta-D-mannosamine (MNXM731438; chebi:63154), C8H15NO6, charge 0, SMILES CC(=O)N[C@H]1[C@@H](O)[C@H](O)[C@@H](CO)O[C@H]1O
- phosphate (MNXM9; chebi:43474), HO4P, charge -2, SMILES [H]OP(=O)([O-])[O-]
- ATP (MNXM3; chebi:30616), C10H12N5O13P3, charge -4, SMILES NC1=NC=NC2=C1N=CN2[C@@H]1O[C@H](COP(=O)([O-])OP(=O)([O-])OP(=O)([O-])[O-])[C@@H](O)[C@H]1O
- H2O (WATER; mnx:WATER), H2O, charge 0, SMILES [H]O[H]
EC numbers: 3.6.3.17 (Transferred entry: 7.5.2.8)

The same reaction in each source database:
- ModelSEED rxn18471 (monosaccharide-transporting ATPase; 3.6.3.17-RXN.ce.metaexp.N-ACETYL-D-MANNOSAMINE_N-ACETYL-D-MANNOSAMINE; ATP phosphohydrolase (monosaccharide-importing)): H2O [inside] + ATP [inside] + N-acetyl-beta-D-mannosamine [outside] = ADP [inside] + Phosphate [inside] + H+ [inside] + N-acetyl-beta-D-mannosamine [inside]
